Regulon: vapB30 regulon
Organism: Mycobacterium tuberculosis H37Rv
Source: Abasy Atlas
Regulator gene: antitoxin VapB30

Activated targets (1):
- vapB30, antitoxin VapB30: weak evidence
